Hypertrophy model
Organism: Bos taurus. WikiPathways WP982.
This pathway was inferred from Homo sapiens pathway WP516 with a 81.0% conversion rate.
Classified as: hypertrophic cardiomyopathy pathway; heart disease

Model of the effects of resistance exercise on gene regulation in human quadriceps muscle after an acute bout of isotonic exercise.

How the pathway is wired:
- IL18 leads to IFNG
- IL18 -> -634; +500; +296; +1; -698 (MINOR) (transcription/translation) (dashed line)
- IFNG leads to proliferative response
- ADAM10 leads to HBEGF (dashed line)
- HBEGF leads to proliferative response
- MSTN inhibits proliferative response
- IL1R1 acts on the receptor IL1A
- IL1R1 -> -634; +500; +296; +1; -698 (MINOR) (transcription/translation)
- (VEGFA, CYR61 (CCN1)) leads to angiogenesis
- (WDR1, EIF4E, VEGFA, ATF3, JUND, CYR61 (CCN1), DUSP14) leads to protein synthesis
- (WDR1, EIF4E, VEGFA, ATF3, JUND, CYR61 (CCN1), DUSP14) -- NR4A3
- NR4A3 -> ? (transcription/translation)
- EIF4EBP1 inhibits protein synthesis
- ZEB1 -- -698
- ZEB1 -- -634
- MYOG -- +296

Also drawn, without a connecting line: (EIF4E, DUSP14); (ATF3, JUND); WDR1; ANKRD1

Members (20): WDR1, EIF4EBP1, IL1R1, NR4A3, IL1A, IFNG, EIF4E, VEGFA, ATF3, ZEB1, JUND, MSTN, ADAM10, CCN1, ANKRD1, DUSP14, HBEGF, IFRD1, MYOG, IL18

Diagram labels: HB-EGF correlated; Extracellular; correlate to all 4 MINOR probes; Nucleus
References:
- Zambon AC et al. (2003) Time- and exercise-dependent gene regulation in human skeletal muscle. Genome Biol. PMID 14519196